RAD51-RAD51D-XRCC3 complex
Homo sapiens, CORUM

XRCC2 stimulates RAD51 ATP processing and increases RAD51-mediated DNA unwinding and strand exchange activities that are integral for homologous recombination repair (HRR). RAD51 seems to be essential for HRR in both mitotic and meiotic cells. A strong adenosine nucleotide-regulated interaction between the hXRCC2-hRAD51D heterodimer and hRAD51 is detailed. human proteins expressed in insect cells

Functions: DNA strand exchange activity; ATP binding; DNA repair; ATP-dependent activity, acting on DNA; DNA duplex unwinding; protein-DNA complex
Cell line: in vitro
Purification: anti tag coimmunoprecipitation; far western blotting
Reference: PMID 15123651

Subunits (3):
- RAD51 (RAD51 recombinase): DNA repair protein RAD51 homolog 1
- RAD51D (RAD51 paralog D): DNA repair protein RAD51 homolog 4
- XRCC2 (X-ray repair cross complementing 2): DNA repair protein XRCC2
